Organism: Dechloromonas aromatica (strain RCB)

Sub-pathway: 5-aminolevulinate from L-glutamyl-tRNA(Glu)
Step 1 of 2: Glutamyl-tRNA reductase, gene hemA (Daro_3689), UniProt Q479R3, EC 1.2.1.70
  (S)-4-amino-5-oxopentanoate + tRNA(Glu) + NADP(+) = L-glutamyl-tRNA(Glu) + NADPH + H(+) [RHEA:12344]
  Evidence for the pathway: by sequence model
Step 2 of 2: Glutamate-1-semialdehyde 2,1-aminomutase, gene hemL (Daro_3902), UniProt Q478V1, EC 5.4.3.8
  (S)-4-amino-5-oxopentanoate = 5-aminolevulinate [RHEA:14265]
  Cofactors: pyridoxal 5'-phosphate
  Location: Cytoplasm
  Evidence for the pathway: by sequence model

Sub-pathway: coproporphyrinogen-III from 5-aminolevulinate
Step 2 of 4: Porphobilinogen deaminase, gene hemC (Daro_3674), UniProt Q479S8, EC 2.5.1.61
  4 porphobilinogen + H2O = hydroxymethylbilane + 4 NH4(+) [RHEA:13185]
  Cofactors: dipyrromethane
  Evidence for the pathway: by sequence model
Step 4 of 4: Uroporphyrinogen decarboxylase, gene hemE (Daro_0032), UniProt Q47K40, EC 4.1.1.37
  uroporphyrinogen III + 4 H(+) = coproporphyrinogen III + 4 CO2 [RHEA:19865]
  Location: Cytoplasm
  Evidence for the pathway: by sequence model

Sub-pathway: protoporphyrinogen-IX from coproporphyrinogen-III (O2 route)
Step 1 of 1: Oxygen-dependent coproporphyrinogen-III oxidase, gene hemF (Daro_3669), UniProt Q479T3, EC 1.3.3.3
  coproporphyrinogen III + O2 + 2 H(+) = protoporphyrinogen IX + 2 CO2 + 2 H2O [RHEA:18257]
  Cofactors: a divalent metal cation
  Location: Cytoplasm
  Evidence for the pathway: by sequence model

Pathway: protoporphyrin-IX biosynthesis (porphyrin-containing compound metabolism) in Dechloromonas aromatica (strain RCB).
